1,7-dimethylxanthine
Mus musculus, Comparative Toxicogenomics Database, MeSH C021183

Interactions in context:
- 1,7-dimethylxanthine inhibits the reaction [lipopolysaccharide, E coli O55-B5 results in increased expression of APCS protein] (PMID 19962977)
- 1,7-dimethylxanthine inhibits the reaction [lipopolysaccharide, E coli O55-B5 results in increased expression of CCL3 mRNA] (PMID 19962977)
- 1,7-dimethylxanthine inhibits the reaction [lipopolysaccharide, E coli O55-B5 results in increased expression of CXCL2 mRNA] (PMID 19962977)
- 1,7-dimethylxanthine inhibits the reaction [lipopolysaccharide, E coli O55-B5 results in increased expression of IL6 mRNA] (PMID 19962977)
- 1,7-dimethylxanthine inhibits the reaction [lipopolysaccharide, E coli O55-B5 results in increased expression of IL6 protein] (PMID 19962977)
- 1,7-dimethylxanthine inhibits the reaction [lipopolysaccharide, E coli O55-B5 results in increased expression of MPO protein] (PMID 19962977)
- 1,7-dimethylxanthine inhibits the reaction [lipopolysaccharide, E coli O55-B5 results in increased expression of NFKBIA mRNA] (PMID 19962977)
- 1,7-dimethylxanthine inhibits the reaction [lipopolysaccharide, E coli O55-B5 results in increased expression of TNF mRNA] (PMID 19962977)
